conserved hypothetical protein (PA2963); also called yceG

Organism: Pseudomonas aeruginosa PAO1
Location: Cytoplasmic
Specific function: nucleic acid binding